Organism: Homo sapiens

Subunits
Prefoldin subunit 1 (PFDN1, UniProt O60925). Binds specifically to cytosolic chaperonin (c-CPN) and transfers target proteins to it. Binds to nascent polypeptide chain and promotes folding in an environment in which there are many competing pathways for nonnative proteins.
Prefoldin subunit 2 (PFDN2, UniProt Q9UHV9). Binds specifically to cytosolic chaperonin (c-CPN) and transfers target proteins to it. Binds to nascent polypeptide chain and promotes folding in an environment in which there are many competing pathways for nonnative proteins.
Prefoldin subunit 4 (PFDN4, UniProt Q9NQP4). Binds specifically to cytosolic chaperonin (c-CPN) and transfers target proteins to it. Binds to nascent polypeptide chain and promotes folding in an environment in which there are many competing pathways for nonnative proteins.
Prefoldin subunit 5 (PFDN5, UniProt Q99471). Binds specifically to cytosolic chaperonin (c-CPN) and transfers target proteins to it. Binds to nascent polypeptide chain and promotes folding in an environment in which there are many competing pathways for nonnative proteins. Represses the transcriptional activity of MYC.
Prefoldin subunit 6 (PFDN6, UniProt O15212). Binds specifically to cytosolic chaperonin (c-CPN) and transfers target proteins to it. Binds to nascent polypeptide chain and promotes folding in an environment in which there are many competing pathways for nonnative proteins.
Prefoldin subunit 3 (VBP1, UniProt P61758). Binds specifically to cytosolic chaperonin (c-CPN) and transfers target proteins to it. Binds to nascent polypeptide chain and promotes folding in an environment in which there are many competing pathways for nonnative proteins.

Enzyme or complex: Prefoldin complex